foxi3b (ZFIN:ZDB-GENE-031126-4)
Organism: Danio rerio
Type: Gene Ontology causal activity model

Annotated activities:
- foxi3b acts causally upstream of or within ionocyte differentiation [mutant phenotype: PMID 17555741]
- foxi3b acts causally upstream of or within epidermal cell fate specification [direct assay: PMID 17375188]